Organism: Moritella marina (Vibrio marinus)

Member: Acyl carrier protein, gene acpP, UniProt Q9RA32
  Location: Cytoplasm
  Function: Carrier of the growing fatty acid chain in fatty acid biosynthesis (By similarity). Is probably involved in the biosynthesis of docosahexaenoic acid (DHA) which is produced by this bacterium as a fatty acyl component in its membrane lipid.
  Evidence for the pathway: by sequence model

Pathway: fatty acid biosynthesis (lipid metabolism) in Moritella marina (Vibrio marinus).
